Automatic matches of the figure's words to Homo sapiens gene names (unchecked): LIG3, XRCC1, EXO1, BRCA1, MRE11, LIG4, XRCC4, LIG1, PCNA, RIF1, SSB, BARD1, RAD52, CDC45, MCM3, MCM5, MCM4, MCM7, MCM6, MCM2, CDC7, BLM, ERCC1, ATM, MDC1, L3MBTL2, RNF8, RNF168, PAXX, GC

Caption: An overview of types of DNA damage and repair pathways with the Immediate-Early, Early, and Late stage indicated. The Immediate-Early, Early, and Late stages of the DSB response are indicated in the boxes. (A) Mismatched nucleotides or DNA damage (orange boxes) can be divided into five categories and directed towards the repair pathways as indicated (yellow). Any form of damage can become SSBs or DSBs if not repaired correctly. (B) Strand breaks, either SSBs or DSB, have a PARP/PARylation response. In the Immediate-Early response, the PARP/PARylation can facilitate recruitment of KU70/80 and MRN to some DSBs. If the break is easily ligatable, fast-kinetic cNHEJ (blue) repairs the damage within the Immediate-Early response without any requirement for PARylation, processing or ATM-dependent signalling. (C) If the break requires processing prior to repair, the Early response is activated. This includes ATM-dependent signalling which requires dynamic chromatin remodelling. The Early response culminates in the ubiquitination of H2A(X)K15. How chromatin events and CK2 activation tie into these processes remains unclear. (D) The Late response includes 53BP1 and BRCA1-BARD1 as ‘readers’ of the H2A(X) ubiquitin mark as well as the methylation state of H4K20. The Late response occurs prior to pathway choice and includes an intricate balance of end-resection vs. end-protection machinery. (E–I) Downstream repair pathways (blue) with decision points between pathways (green). Slow-kinetic cNHEJ and GC are high-fidelity repairs, while Alt-EJ, BIR, and SSA, are mutagenic and result when repair machinery is not available. Key proteins discussed are in grey.
Paper: Immediate-Early, Early, and Late Responses to DNA Double Stranded Breaks. Shaylee R. Kieffer, et al. Front Genet. 2022;13:793884. PMC8841529, F1
Pathway figure: Immediate-Early, Early, and Late Responses to DNA Double Stranded Breaks
